Pathway: phytoene biosynthesis
Organism: Arabidopsis thaliana (Mouse-ear cress)

Class: Carotenoid biosynthesis

Sub-pathway: all-trans-phytoene from geranylgeranyl diphosphate
Step 1 of 1: Phytoene synthase 1, chloroplastic, gene PSY1 (At5g17230), UniProt P37271, EC 2.5.1.32
  2 (2E,6E,10E)-geranylgeranyl diphosphate => 15-cis-phytoene + 2 diphosphate [RHEA:34475] PMID:25675505
  2 (2E,6E,10E)-geranylgeranyl diphosphate => (1R,2R,3R)-prephytoene diphosphate + diphosphate [RHEA:22296] PMID:25675505
  (1R,2R,3R)-prephytoene diphosphate => 15-cis-phytoene + diphosphate [RHEA:34479] PMID:25675505
  Location: Plastid, chloroplast membrane; Peripheral membrane protein
  Function: Catalyzes the reaction from prephytoene diphosphate to phytoene.
  Evidence for the pathway: curator inference
